Pathway: UMP biosynthesis via de novo pathway
Organism: Nitratidesulfovibrio vulgaris (strain ATCC 29579 / DSM 644 / CCUG 34227 / NCIMB 8303 / VKM B-1760 / Hildenborough) (Desulfovibrio vulgaris)

Class: Pyrimidine metabolism

Sub-pathway: (S)-dihydroorotate from bicarbonate
Step 1 of 3: Carbamoyl phosphate synthase small chain, gene carA (DVU_3113), UniProt Q726J4, EC 6.3.5.5
  hydrogencarbonate + L-glutamine + 2 ATP + H2O = carbamoyl phosphate + L-glutamate + 2 ADP + phosphate + 2 H(+) [RHEA:18633]
  L-glutamine + H2O = L-glutamate + NH4(+) [RHEA:15889]
  Evidence for the pathway: by sequence model
Step 2 of 3: Aspartate carbamoyltransferase catalytic subunit, gene pyrB (DVU_2901), UniProt Q727F4, EC 2.1.3.2
  carbamoyl phosphate + L-aspartate = N-carbamoyl-L-aspartate + phosphate + H(+) [RHEA:20013]
  Evidence for the pathway: by sequence model

Sub-pathway: UMP from orotate
Step 2 of 2: Orotidine 5'-phosphate decarboxylase, gene pyrF (DVU_0901), UniProt Q72DM8, EC 4.1.1.23
  orotidine 5'-phosphate + H(+) = UMP + CO2 [RHEA:11596]
  Function: Catalyzes the decarboxylation of orotidine 5'-monophosphate (OMP) to uridine 5'-monophosphate (UMP).
  Evidence for the pathway: by sequence model
